1,3-dipropyl-8-cyclopentylxanthine
organism not stated, Comparative Toxicogenomics Database, MeSH C051360

1,3-dipropyl-8-cyclopentylxanthine results in decreased activity of protein:
- ADORA1 (PMID 17414428)

Interactions in context:
- 1,3-dipropyl-8-cyclopentylxanthine binds to and results in decreased activity of ADORA1 protein (PMID 10401785, 10746648, 11023991)
- [1,3-dipropyl-8-cyclopentylxanthine results in decreased activity of ADORA1 protein] which results in decreased susceptibility to Amitriptyline (PMID 19429234)
- Propranolol inhibits the reaction [[1,3-dipropyl-8-cyclopentylxanthine results in decreased activity of ADORA1 protein] which results in decreased susceptibility to Amitriptyline] (PMID 19429234)

Effects on cell and tissue processes:
- 1,3-dipropyl-8-cyclopentylxanthine inhibits the reaction [cordycepin inhibits the reaction [APP protein modified form results in increased calcium ion import across plasma membrane]], in Hippocampus, Neurons, Cells, Cultured (PMID 30031108)
- 1,3-dipropyl-8-cyclopentylxanthine inhibits the reaction [cordycepin inhibits the reaction [APP protein modified form results in decreased cell growth]], in Hippocampus, Neurons, Cells, Cultured (PMID 30031108)
